SynGO synapse annotation of Grik5
GO-CAM causal activity model. Organism: Mus musculus.
Rationale: KA2 kainate receptor 8/9/2017 Pim Fig.4: "Ultrastructural localization of kainate receptor subunits at mossy fiber synapses" - Literal: "Localization of gold labeling was common in the presynaptic mossy terminals (m) as well as in postsynaptic spines ... Gold often is associated with the presynaptic or postsynaptic cell membranes (arrowheads)" Fig.5: "Distribution of immunogold particles at mossy fiber synapses" - Literal: "Analysis of the gold particles measured within 50 nm from the presynaptic and postsynaptic membrane revealed that KA1 and KA2 are concentrated within 20-30 nm of the synaptic membrane (Fig. 5). For KA1 subunits, the major peak of distribution was on the presynaptic membrane, and a smaller peak of distribution was near the postsynaptic membrane in both synaptic and extrasynaptic zones. Although there is a substantial concentration at synaptic sites, the relative amounts of presynaptic versus postsynaptic labeling is a little more prevalent in extrasynaptic sites. KA2 subunits were located predominantly on the postsynaptic membrane in synaptic and extrasynaptic areas (Fig. 5, graphs)." - Based on the known transmembrane topology of the protein, the "integral component of ... membrane" term was chosen.. Experimental description: Immunolabeling and imaging analysis. Adult mice were transcardially perfused with 4% paraformaldehyde. Brains were removed, cryopro- tected in 20% sucrose in PBS, frozen, and cut into 30-

Annotated activities:
1. activity of Grik5 [electron microscopy, immunodetection assay: PMID 12954862]
   occurs in: presynaptic membrane (part of hippocampal mossy fiber to CA3 synapse) [PMID 12954862]

Gene products: Grik5